Organism: Homo sapiens

Steps in order:

1. propionyl-CoA + CO2 + ATP <=> D-methylmalonyl-CoA + ADP + orthophosphate
Propionyl CoA carboxylase in the mitochondrial matrix catalyzes the reaction of propionyl-CoA, CO2, and ATP to form D-methylmalonyl-CoA, ADP, and orthophosphate. The active form of the enzyme is a heteromultimer, probably consisting of six alpha subunits each bound to a biotin molecule and six beta subunits (Kaziro et al. 1961; Kalousek et al. 1980; Fenton et al. 2001). Both alpha and beta subunits are posttranslationally modified to remove amino-terminal mitochondrial import sequences (Stadler et al. 2005).
Reaction: HCO3- + PROP-CoA + ATP => Pi + MEMA-CoA + ADP + H+
Compartment: mitochondrial matrix
Enzyme or catalyst: 6x(Btn-PCCA:PCCB), propionyl-CoA carboxylase activity (EC 6.4.1.3)
Where:
  HCO3- = hydrogencarbonate
  PROP-CoA = propionyl-CoA(4-)
  MEMA-CoA = (S)-methylmalonyl-CoA(5-)
  6x(Btn-PCCA:PCCB) = complex of 6 Btn-PCCA:PCCB
  Btn-PCCA:PCCB = complex of Btn-PCCA, PCCB
  Btn-PCCA: with N6-biotinyl-L-lysine at 694
References, PMID: 6765947, 13752080, 16023992
Follows, from another pathway: 2-methyl-3-oxobutanoyl-CoA + CoA => acetyl-CoA + propanoyl-CoA; methylmalonate semialdehyde + NAD+ + CoA + H2O => propionyl-CoA + HCO3- + NADH + H+
Leads to: step 2

2. D-methylmalonyl-CoA <=> L-methylmalonyl-CoA
At the beginning of this reaction, 1 molecule of 'D-methylmalonyl-CoA' is present. At the end of this reaction, 1 molecule of 'L-methylmalonyl-CoA' is present.
This reaction takes place in the 'mitochondrial matrix' and is mediated by the 'methylmalonyl-CoA epimerase activity' of 'methylmalonyl-CoA epimerase'.
Reaction: MEMA-CoA => L-MM-CoA
Compartment: mitochondrial matrix
Enzyme or catalyst: MCEE, methylmalonyl-CoA epimerase activity (EC 5.1.99.1)
Where:
  L-MM-CoA = (R)-methylmalonyl-CoA(5-)
References, PMID: 11481338, 13934211
Leads to: step 3

3. MUT isomerises L-MM-CoA to SUCC-CoA
Methylmalonyl CoA mutase (MUT aka MCM) (Jansen et al. 1989) utilises adenosylcobalamin (AdoCbl) as a cofactor and catalyzes interchange of a carbonyl-CoA group and a hydrogen atom in conversion of methylmalonyl CoA to form succinyl CoA, a precursor for the citric acid cycle. MUT has a homodimeric structure and is located in the mitochondrial matrix. Defects in MUT cause methylmalonic aciduria, mut type (MMAM; MIM:251000), an often fatal disorder of organic acid metabolism (Worgan et al. 2006).
Methylmalonic aciduria type A protein (MMAA) is thought to act as a chaperone to MUT, the enzyme which utilises adenosylcobalamin (AdoCbl) as a cofactor. MMAA is suggested to play a dual role with regards to MUT protection and reactivation. Some AdoCbl-dependent enzymes undergo suicide inactivation after catalysis due to the oxidative inactivation of Cbl. MMAA is thought to play a protective role to prevent MUT being inactivated in this way. After the catalytic cycle when MUT is inactive, MMAA increases the enzymatic activity of MUT through exchange of the damaged cofactor. Whether this happens via GTP-mediated hydrolysis is unknown at present (Takahashi-Iniguez et al. 2011, Froese et al. 2010). Bacterial AdoCbl-containing enzymes possess reactivating factors which release the inactivated cofactor to allow the resulting apoenzyme to reconstitute into an active form. A bacterial orthologue of MMAA, MeaB, forms a stable complex with MUT and plays a role in its protection and reactivation (Padovani & Banerjee 2006).
Defects in MMAA cause methylmalonic aciduria type cblA (cblA aka methylmalonic aciduria type A or vitamin B12-responsive methylmalonicaciduria of cblA complementation type; MIM:251100). Affected individuals accumulate methylmalonic acid in the blood and urine and are prone to potentially life threatening acidotic crises in infancy or early childhood (Dobson et al. 2002, Lerner-Ellis et al. 2004).
Reaction: L-MM-CoA => SUCC-CoA
Compartment: mitochondrial matrix
Enzyme or catalyst: 2xMMAA:2xMUT:AdoCbl, methylmalonyl-CoA mutase activity (active unit: 2xMUT:AdoCbl) (EC 5.4.99.2)
Where:
  SUCC-CoA = succinyl-CoA(5-)
  2xMMAA:2xMUT:AdoCbl = complex of AdoCbl, 2xMMAA:2xMUT
  AdoCbl = cobamamide
  2xMMAA:2xMUT = complex of 2xMUT, 2xMMAA
  2xMUT = complex of 2 MUT (MMUT)
  2xMMAA = complex of 2 MMAA
References, PMID: 16866376, 12438653, 21138732, 2567699, 20876572, 15523652, 16281286
Follows, from another pathway: MMAA:MUT binds AdoCbl
Leads on, in another pathway, to: SUCLG1/G2 cleaves succinyl-CoA; SUCLG1/A2 cleaves succinyl-CoA

Participating genes (5): MCEE, MMAA, MMUT, PCCA, PCCB

Pathway: Propionyl-CoA catabolism
Reactome R-HSA-71032; GO: short-chain fatty acid catabolic process (GO:0019626)

Part of: Mitochondrial Fatty Acid Beta-Oxidation

Propionyl-CoA is a product of the catabolism of the amino acids, leucine, methionine, and threonine, and of the beta-oxidation of fatty acids with odd numbers of carbon atoms. The three reactions of this pathway convert propionyl-CoA to succinyl-CoA, an intermediate of the citric acid cycle. Through these reactions, carbon atoms from these sources can be fully oxidized to produce energy, or can be directed to gluconeogenesis. The three reactions of propionyl-CoA catabolism take place in the mitochondrial matrix.